# R-spondin-3 (gene RSPO3, UniProt Q9BXY4, HMDBP14503); also called Protein with TSP type-1 repeat, Roof plate-specific spondin-3, Thrombospondin type-1 domain-containing protein 2, hPWTSR, hRspo3

Organism: Homo sapiens
Specific function: Activator of the canonical Wnt signaling pathway by acting as a ligand for LGR4-6 receptors, which acts as a key regulator of angiogenesis. Upon binding to LGR4-6 (LGR4, LGR5 or LGR6), LGR4-6 associate with phosphorylated LRP6 and frizzled receptors that are activated by extracellular Wnt receptors, triggering the canonical Wnt signaling pathway to increase expression of target genes. Also regulates the canonical Wnt/beta-catenin-dependent pathway and non-canonical Wnt signaling by acting as an inhibitor of ZNRF3, an important regulator of the Wnt signaling pathway. Acts as a ligand for frizzled FZD8 and LRP6. May negatively regulate the TGF-beta pathway (PubMed:21727895, PubMed:21909076, PubMed:22615920). Acts as a key regulator of angiogenesis by controlling vascular stability and pruning: acts by activating the non-canonical Wnt signaling pathway in endothelial cells (By similarity) (PubMed:21727895, PubMed:21909076, PubMed:22615920). Can also amplify Wnt signaling pathway independently of LGR4-6 receptors, possibly by acting as a direct antagonistic ligand to RNF43 and ZNRF3 (PubMed:29769720).
Domains: TSP1_spondin (PF19028), Furin-like_2 (PF15913)

## Associated metabolites
TGF-beta

## Pathways
Wnt signaling pathway (map04310)

## Gene Ontology
Biological process: blood vessel remodeling; sprouting angiogenesis; regulation of Wnt receptor signaling pathway; Wnt receptor signaling pathway; positive regulation of Wnt receptor signaling pathway; positive regulation of canonical Wnt receptor signaling pathway; branching involved in labyrinthine layer morphogenesis; positive regulation of non-canonical Wnt signaling pathway; positive regulation of Wnt signaling pathway, planar cell polarity pathway
Cellular component: extracellular region
Molecular function: heparin binding; receptor binding; frizzled binding

## References
PMID 14574404, PMID 14702039, PMID 15489334, PMID 21909076, PMID 21727895, PMID 22615920, PMID 29769720, PMID 12463421, PMID 26766444